MNXR206568: reaction in the MetaNetX namespace

Reaction: 11-hydroperoxy-H4-neuroprostane (MNXM1560446) + 4 7-peroxy-docosahexaenoate (MNXM164389) + 2 H2O (WATER) = 5 (4Z,7Z,10Z,13Z,16Z,19Z)-docosahexaenoate (MNXM7161) + 7 O2 (MNXM735438)
Not balanced or not checked.
Compounds:
- 11-hydroperoxy-H4-neuroprostane (MNXM1560446; vmhM:CE6446), C22H31O6, charge -1, SMILES CC/C=C/C/C=C/C/C=C/CC(/C=C\[C@H]1C2CC(OO2)[C@H]1CCC(=O)[O-])OO
- 7-peroxy-docosahexaenoate (MNXM164389; biggM:CE6426), C22H31O4, charge -1, SMILES CC/C=C/C/C=C/CC/C=C/C=C/C/C=C(/C/C=C/CCC(=O)[O-])OO
- H2O (WATER; mnx:WATER), H2O, charge 0, SMILES [H]O[H]
- (4Z,7Z,10Z,13Z,16Z,19Z)-docosahexaenoate (MNXM7161; chebi:77016), C22H31O2, charge -1, SMILES CC/C=C\C/C=C\C/C=C\C/C=C\C/C=C\C/C=C\CCC(=O)[O-]
- O2 (MNXM735438; chebi:15379), O2, charge 0, SMILES O=O

The same reaction in each source database:
- VMH RE2859C: 7 O2 + 5 cervonic acid, C22:6 n-3 => 2 Water + 4 7-peroxy-docosahexaenoate + 11-hydroperoxy-H4-neuroprostane
